Hcy metabolic pathways
Rebuilding Microbiome for Mitigating Traumatic Brain Injury: Importance of Restructuring the Gut-Microbiome-Brain Axis. Akash K. George, et al. Mol Neurobiol. 2021 Mar 27 :1-14. PMC8003896, F3

Hcy metabolic pathways. Hcy resides at the intersections of re-methylation and trans-sulfuration pathways. In the re-methylation pathway, tetrahydrofolate (THF) is converted to methyl (CH3) THF by methylenetetrahydrofolate reductase (MTHFR). The methyl group is donated to Hcy, and in the presence of methionine synthase (MS), and B12, it is converted to Met. Met is used further in many methyl transfer reactions. When the diet is replete with Met, Hcy is converted via trans-sulfuration pathway to cystathionine by cystathionine β synthase (CBS), and then again to cysteine via the action of cystathionase (CSE) in the presence of B6. Finally, cysteine is converted to several beneficial downstream products such as glutathione (GSH), and taurine which are essential for brain, and retinal functions. Abbreviations: SAHH; S-adenosyl homocysteine hydrolase, SAH; S-adenosyl homocysteine, R; represents a carbon-based group, DNA; deoxyribonucleic acid, RNA; deoxyribonucleic acid.

Candidate Homo sapiens genes, from OCR of the figure and alias matching: HLA-DRB1, MTHFR, CBS
Candidate Mus musculus genes, from OCR of the figure and alias matching: thf, Mthfr, Cbs, H2-S
